Pathway figure: Pathways related to activation of pyroptosis
Paper: Exploring beyond Common Cell Death Pathways in Oral Cancer: A Systematic Review. Leonardo de Oliveira Siquara da Rocha, et al. Biology (Basel). 2024 Feb;13(2). PMC10886582, F3
Possible Homo sapiens genes, matched automatically to the figure's text: NLRP3, NLRP1, GSDMD

Caption: Pathways related to activation of pyroptosis. In the canonical signaling pathway, intracellular sensors Nod-like receptor family, pyrin domain containing 1 (NLRP1), 3 (NLRP3), 4 (NLRC4), absent in melanoma 2 (AIM2) and other inflammasome sensors are responsible for detecting microbial signals. Upon detection, they initiate a response by recruiting the adaptor protein ASC (apoptosis-associated speck-like protein containing a C-terminal caspase recruitment domain), which subsequently recruits pro-caspase-1. Once activated, caspase-1 cleaves Gasdermin D (GSDMD), generating GSDMD-NT fragments. These GSDMD-NT fragments create pores in the plasma membrane that are associated with phosphoinositides. Simultaneously, caspase-1 itself undergoes cleavage, giving rise to caspase-1 P10/P20 and P33/P10 tetramers. These tetramers play a crucial role in the maturation of pro-interleukin-18 (IL-18) and pro-interleukin-1β (IL-1β) into their active forms, IL-18 and IL-1β. These mature cytokines are subsequently released into the extracellular matrix, leading to the initiation of inflammatory responses. In the noncanonical pathway, the presence of lipopolysaccharides (LPS) from Gram-negative bacteria triggers the activation of caspase-4 and caspase-5 (in humans) or caspase-11 (in mice). These caspases, in turn, cleave GSDMD, forming pores in the plasma membrane. These GSDMD pores permit the release of potassium ions, which further activate the NLRP3 inflammasome and contribute to the maturation of IL-1β and IL-18. Additionally, GSDMD pores release mature cytokines, ultimately leading to pyroptosis. [Image was created using Biorender.com (accessed on 13 December 2023)]
